MNXR116502: trans-1,2-dichloroethene reductive dehalogenase activity

Reaction: a reduced two electron carrier (MNXM36) + trans-1,2-dichloroethene (MNXM729299) = chloroethene (MNXM732238) + chloride (MNXM735978) + Acceptor (MNXM8975)
Not balanced or not checked.
Compounds:
- a reduced two electron carrier (MNXM36; metacycM:Donor-H2), H4*, charge 0, SMILES [H][*]([H])([H])[H]
- trans-1,2-dichloroethene (MNXM729299; chebi:29027), C2H2Cl2, charge 0, SMILES Cl/C=C/Cl
- chloroethene (MNXM732238; chebi:28509), C2H3Cl, charge 0, SMILES C=CCl
- chloride (MNXM735978; chebi:17996), Cl, charge -1, SMILES [Cl-]
- Acceptor (MNXM8975; keggC:C00028)
EC numbers: 1.21.99

The same reaction in each source database:
- MetaCyc RXN-10752 (trans-1,2-dichloroethene reductive dehalogenase activity; trans-1,2-dichloroethylene reductive dehalogenase activity): chloroethene + chloride + an oxidized electron carrier + H+ <= trans-1,2-dichloroethene + a reduced two electron carrier
- ModelSEED rxn44576 (trans-1,2-dichloroethylene reductive dehalogenase activity): H+ + Cl- + Chloroethylene + Acceptor = trans-1,2-Dichloroethene + Donor-H2
